Pathway figure: Targeting STAT3 Signaling Pathway in Colorectal Cancer
Paper: Targeting STAT3 Signaling Pathway in Colorectal Cancer. Antonios N. Gargalionis, et al. Biomedicines. 2021 Aug;9(8):1016. PMC8392110, F1
Candidate Homo sapiens genes, from OCR of the figure and alias matching: EGF, PIAS3, SOCS3, STAT3, SRC

Caption: STAT3 signaling in colorectal cancer cells. Upon ligand binding, receptor tyrosine kinases (RTK), cytokine receptors and G-protein-coupled receptors (GPCR) lead to Janus kinase (JAK) recruitment, which facilitates signal transducer and activator of transcription-3 (STAT3) phosphorylation and homodimerization. STAT3 homodimers enter the nucleus and enhance gene transcription to induce colorectal cancer cell-specific properties. Regulation of STAT3 is achieved by non-receptor tyrosine kinases (Src, Abl), histone acetyltransferases (HAT), tyrosine phosphatases and E3 SUMO-protein ligase (PIAS3). Epidermal growth factor receptor (EGFR); extracellular matrix (ECM); fibroblast growth factor receptor (FGFR); granulocyte colony-stimulating factor receptor (GCSFR); platelet-derived growth factor receptor (PDGFR); suppressor of cytokine signaling 3 (SOCS3).
